Pathway figure: The assembly of TPH/PTX nanomicelles
Paper: Tumor- and mitochondria-targeted nanoparticles eradicate drug resistant lung cancer through mitochondrial pathway of apoptosis. He Wang, et al. J Nanobiotechnology. 2020;18:8. PMC6950814, SF1
Possible Homo sapiens genes, matched automatically to the figure's text: EREG, AKR1B1, FDXR, IK, DYRK3, CD44, BCL2, ABCB1, TPO

Caption: a Schematic representation of the assembly of TPH/PTX nanomicelles. b The transporting pathway in vivo of TPH/PTX nanomicelles
